GIGYF1
Organism: Homo sapiens

Complexes listed under this subunit:
- GIGYF1 x2, TNRC6C x2 [PDB; PDB:7ruq]